Pathways for initiation and maintenance of psoriasis
Immunology of Psoriasis. Michelle A. Lowes, et al. Annu Rev Immunol. ;32:227-255. PMC4229247, F4

Pathways for initiation and maintenance of psoriasis. (a) Early disease: Imiquimod (IMQ), a TLR7 agonist, can activate plasmacytoid dendritic cells (pDCs) to produce interferons (IFN). LL37, a peptide derived from cathelicidin, may have an important role in the initiation of psoriasis lesions via this pathway. LL37 released from keratinocytes (KCs) can bind to nucleic acids to activate pDCs to release IFN-α/β. LL37/RNA complexes can also activate resident myeloid DCs to produce IL-12 and IL-23, key psoriatic cytokines. (b) Chronic disease: The major pathogenic pathway in psoriasis occurs when (I) mature dermal DCs and inflammatory myeloid DCs produce cytokines such as IL-23 and IL-12. (II) These cytokines activate T17 (Th17 and Tc17), Th1, and Th22 cells to contribute to the cytokine milieu and further act on keratinocytes. (III) As outlined in , keratinocytes can produce chemokines and antimicrobial peptides (AMPs) to (IV) augment cutaneous immune responses.

Automatic matches of the figure's words to Homo sapiens gene names (unchecked): CD4, TNF, TLR9, TLR7
